Possible Homo sapiens genes, matched automatically to the figure's text: EGF, SRC, RHOA, PTEN

Caption: p110δ PI3K mediates the effects of CSF-1 or EGF via RhoA and PTEN in macrophages and some solid tumor cells. Activation of p110δ leads to increased activity of p190RhoGAP (through PYK2/Src activation) and to cytoplasmic accumulation of p27 (which is mediated by the increased Akt activity). p190RhoGAP induces the inactivation of RhoA whereas p27 prevents the activation of RhoA both thus leading to reduced RhoA activity and consequently to decreased PTEN activity. Inactivation of p110δ by IC87114 reverses these pathways leading to PTEN activation which then opposes the PI3K reaction of the remaining active p110 isoforms. The p190RhoGAP-driven mechanism almost solely keeps RhoA activity low under basal whereas that of p27 contributes upon stimulated conditions. Arrows with dashed lines represent alterations in activity or location in the presence (red) or in the absence (black) of IC87114.
Paper: p110δ PI3 kinase pathway: emerging roles in cancer. Niki Tzenaki, et al. Front Oncol. 2013;3:40. PMC3585436, F4
Pathway figure: p110D PI3K mediates the effects of CSF-1 or EGF via RhoA and PTEN in macrophages and some solid tumor cells
